Reaction: O2 + 4-Methylcatechol <-> 2-Hydroxy-5-methyl-cis,cis-muconic semialdehyde (SABIO-RK)